Mouse-Col6a4-intestine ECM
GO-CAM causal activity model. Organism: Mus musculus.

Activities:
1. activity of Col6a4 [PMID 26571399]
   occurs in: intestine [PMID 26571399]; extracellular matrix [PMID 26571399]
   part of: extracellular matrix organization (occurs in intestine) [PMID 26571399]

2. activity of Fn1 [PMID 26571399]
   occurs in: intestine [PMID 26571399]; extracellular matrix [PMID 26571399]
   part of: neural crest cell migration involved in autonomic nervous system development (occurs in intestine; results in movement of migratory enteric neural crest cell) [PMID 26571399]

3. activity of Gdnf [GO_REF:0000008]
   occurs in: intestine [PMID 26571399]
   part of: neural crest cell migration involved in autonomic nervous system development (occurs in intestine; results in movement of migratory enteric neural crest cell) [PMID 26571399]

Gene products: Col6a4, Fn1, Gdnf